Organism: Corynebacterium diphtheriae (strain ATCC 700971 / NCTC 13129 / Biotype gravis)

Sub-pathway: AMP from IMP
Step 1 of 2: Adenylosuccinate synthetase, gene purA (DIP2063), UniProt Q6NF38, EC 6.3.4.4
  IMP + L-aspartate + GTP = N(6)-(1,2-dicarboxyethyl)-AMP + GDP + phosphate + 2 H(+) [RHEA:15753]
  Cofactors: Mg(2+)
  Location: Cytoplasm
  Evidence for the pathway: by sequence model

Pathway: AMP biosynthesis via de novo pathway (purine metabolism) in Corynebacterium diphtheriae (strain ATCC 700971 / NCTC 13129 / Biotype gravis).
